# Ectonucleotide pyrophosphatase/phosphodiesterase family member 6 (gene ENPP6, UniProt Q6UWR7, HMDBP10943, locus 4q35.1); also called E-NPP 6, Ectonucleotide pyrophosphatase/phosphodiesterase family member 6 soluble form, NPP-6, Choline-specific glycerophosphodiester phosphodiesterase, Glycerophosphocholine cholinephosphodiesterase, GPC-Cpde

Organism: Homo sapiens
Type: enzyme
EC: 3.1.4.-, 3.1.4.38
Location: Cell membrane; Secreted; Single-pass type I membrane protein (Probable)
General function: Involved in catalytic activity
Specific function: Choline-specific glycerophosphodiester phosphodiesterase. The preferred substrate may be lysosphingomyelin (By similarity). Hydrolyzes lysophosphatidylcholine (LPC) to form monoacylglycerol and phosphorylcholine but not lysophosphatidic acid, showing it has a lysophospholipase C activity. Has a preference for LPC with short (12:0 and 14:0) or polyunsaturated (18:2 and 20:4) fatty acids. Also hydrolyzes glycerophosphorylcholine and sphingosylphosphorylcholine efficiently. Hydrolyzes the classical substrate for phospholipase C, p-nitrophenyl phosphorylcholine in vitro, while it does not hydrolyze the classical nucleotide phosphodiesterase substrate, p-nitrophenyl thymidine 5'-monophosphate. Does not hydrolyze diacyl phospholipids such as phosphatidylethanolamine, phosphatidylinositol, phosphatidylserine, phosphatidylglycerol and phosphatidic acid.
Domains: Phosphodiest (PF01663)

## Reactions
A lysophosphatidylcholine + Water = a monoacylglycerol + Phosphorylcholine (experimental data)
1-(1-Alkenyl)-sn-glycero-3-phosphoethanolamine + Water = 1-(1-Alkenyl)-sn-glycerol + O-Phosphoethanolamine (experimental data; R07380)

## Pathways
Ether lipid metabolism (map00565)

## Associated metabolites
MG(0:0/20:4(5Z,8Z,11Z,14Z)/0:0); MG(18:0/0:0/0:0); MG(0:0/14:0/0:0); MG(0:0/14:1(9Z)/0:0); MG(0:0/15:0/0:0); MG(0:0/16:0/0:0); MG(0:0/16:1(9Z)/0:0); MG(0:0/18:0/0:0); MG(0:0/18:1(11Z)/0:0); MG(0:0/18:1(9Z)/0:0); MG(0:0/18:2(9Z,12Z)/0:0); MG(0:0/18:3(6Z,9Z,12Z)/0:0); MG(0:0/18:3(9Z,12Z,15Z)/0:0); MG(0:0/18:4(6Z,9Z,12Z,15Z)/0:0); MG(0:0/20:0/0:0); MG(0:0/20:1(11Z)/0:0); MG(0:0/20:2(11Z,14Z)/0:0); MG(0:0/20:3(11Z,14Z,17Z)/0:0); MG(0:0/20:3(5Z,8Z,11Z)/0:0); MG(0:0/20:3(8Z,11Z,14Z)/0:0); MG(0:0/20:4(8Z,11Z,14Z,17Z)/0:0); MG(0:0/20:5(5Z,8Z,11Z,14Z,17Z)/0:0); MG(0:0/22:0/0:0); MG(0:0/22:1(13Z)/0:0); MG(0:0/22:2(13Z,16Z)/0:0); MG(0:0/22:4(7Z,10Z,13Z,16Z)/0:0); MG(0:0/22:5(4Z,7Z,10Z,13Z,16Z)/0:0); MG(0:0/22:5(7Z,10Z,13Z,16Z,19Z)/0:0); MG(0:0/22:6(4Z,7Z,10Z,13Z,16Z,19Z)/0:0); MG(0:0/24:0/0:0); MG(0:0/24:1(15Z)/0:0); MG(0:0/24:6(6Z,9Z,12Z,15Z,18Z,21Z)/0:0); MG(14:0/0:0/0:0); MG(14:1(9Z)/0:0/0:0); MG(15:0/0:0/0:0); MG(16:0/0:0/0:0); MG(16:1(9Z)/0:0/0:0); MG(18:1(11Z)/0:0/0:0); MG(18:1(9Z)/0:0/0:0); MG(18:2(9Z,12Z)/0:0/0:0); MG(18:3(6Z,9Z,12Z)/0:0/0:0); MG(18:3(9Z,12Z,15Z)/0:0/0:0); MG(18:4(6Z,9Z,12Z,15Z)/0:0/0:0); MG(20:0/0:0/0:0); MG(20:1(11Z)/0:0/0:0); MG(20:2(11Z,14Z)/0:0/0:0); MG(20:3(11Z,14Z,17Z)/0:0/0:0); MG(20:3(5Z,8Z,11Z)/0:0/0:0); MG(20:3(8Z,11Z,14Z)/0:0/0:0); MG(20:4(5Z,8Z,11Z,14Z)/0:0/0:0); MG(20:4(8Z,11Z,14Z,17Z)/0:0/0:0); MG(20:5(5Z,8Z,11Z,14Z,17Z)/0:0/0:0); MG(22:0/0:0/0:0); MG(22:1(13Z)/0:0/0:0); MG(22:2(13Z,16Z)/0:0/0:0); MG(22:4(7Z,10Z,13Z,16Z)/0:0/0:0); MG(22:5(4Z,7Z,10Z,13Z,16Z)/0:0/0:0); MG(22:5(7Z,10Z,13Z,16Z,19Z)/0:0/0:0); MG(22:6(4Z,7Z,10Z,13Z,16Z,19Z)/0:0/0:0); MG(24:0/0:0/0:0); MG(24:1(15Z)/0:0/0:0); MG(24:6(6Z,9Z,12Z,15Z,18Z,21Z)/0:0/0:0); Water; Phosphorylcholine; Glycerophosphocholine; Glycerol; O-Phosphoethanolamine; Lysophosphatidylcholine; sphingosylphosphorylcholine

## Gene Ontology
Biological process: lipid catabolic process; choline metabolic process; lipid metabolic process
Cellular component: extracellular region; plasma membrane; integral to membrane
Function: catalytic activity
Molecular function: glycerophosphocholine cholinephosphodiesterase activity; glycerophosphodiester phosphodiesterase activity
Process: metabolic process

## References
PMID 14702039, PMID 15489334, PMID 12975309, PMID 15788404